SORCS3-AS1 (Homo sapiens): relations recorded in Comparative Toxicogenomics Database

SORCS3-AS1 is affected by malathion [PMID 37047231].